Text mining of the figure suggests these Homo sapiens genes: PGM2, ENO1, SON, EIF4A1, RIN1, SHD, MST1, CAT

Caption: Functional STRING networks of proteins extracted from gametophytes of Dryopteris affinis ssp. affinis and D. oreades. Only high confidence interactions (0.7) are shown. Abbreviations of proteins are reported in and . (a) Growth and reproduction: red color refers to anatomical structure development, and blue to systems development. (b) Phytohormones: blue color refers to positive regulation of abscisic acid-activated signaling pathway, red to endocytosis, and green to regulation of biological quality. (c) Gene expression: red color refers to chromatin organization, and blue to translation. (d) Abiotic stress: blue color refers to protein folding, DnaJ domain and HSP90 proteins; red to glutathione metabolism, superoxide dismutase activity, and redox-active center; and green to biosynthesis of secondary metabolites.
Paper: The Shared Proteome of the Apomictic Fern Dryopteris affinis ssp. affinis and Its Sexual Relative Dryopteris oreades. Sara Ojosnegros, et al. Int J Mol Sci. 2022 Nov;23(22):14027. PMC9693225, F3
Pathway figure: Shared Proteome of the Apomictic Fern Dryopteris affinis ssp. affinis and Its Sexual Relative Dryopteris oreades
